Organism: Homo sapiens

Regulation collected from pathway and interaction resources:
1. FOXP3 (Forkhead box protein P3) regulates transcription of [this gene product] [HTRIdb; PMID 20554955]
2. RUNX1 (Runt-related transcription factor 1) regulates transcription of [this gene product] [ARACNe-GTEx, PAZAR, ReMap, DoRothEA confidence B; PMID 20019798]

Intercellular roles and location: intracellular, transmembrane

Target: MCTP2
Identifier: Q6DN12
Protein name: Multiple C2 and transmembrane domain-containing protein 2